Organism: Bos taurus

Pathways
Cardiolipin Biosynthesis CL(20:4(5Z,8Z,11Z,14Z)/18:1(9Z)/22:6(4Z,7Z,10Z,13Z,16Z,19Z)/18:1(9Z)) (SMP0079872); Cardiolipin Biosynthesis CL(20:4(5Z,8Z,11Z,14Z)/18:1(9Z)/22:6(4Z,7Z,10Z,13Z,16Z,19Z)/20:4(5Z,8Z,11Z,14Z)) (SMP0079873); Cardiolipin Biosynthesis CL(20:4(5Z,8Z,11Z,14Z)/18:1(9Z)/22:6(4Z,7Z,10Z,13Z,16Z,19Z)/22:6(4Z,7Z,10Z,13Z,16Z,19Z)) (SMP0079874); Cardiolipin Biosynthesis CL(20:4(5Z,8Z,11Z,14Z)/18:2(9Z,12Z)/18:2(9Z,12Z)/18:2(9Z,12Z)) (SMP0079875); Cardiolipin Biosynthesis CL(20:4(5Z,8Z,11Z,14Z)/18:2(9Z,12Z)/20:4(5Z,8Z,11Z,14Z)/18:2(9Z,12Z)) (SMP0079876); Cardiolipin Biosynthesis CL(20:4(5Z,8Z,11Z,14Z)/18:2(9Z,12Z)/20:4(5Z,8Z,11Z,14Z)/20:4(5Z,8Z,11Z,14Z)) (SMP0079877); Cardiolipin Biosynthesis CL(20:4(5Z,8Z,11Z,14Z)/18:2(9Z,12Z)/20:4(5Z,8Z,11Z,14Z)/22:5(4Z,7Z,10Z,13Z,16Z)) (SMP0079878); Cardiolipin Biosynthesis CL(20:4(5Z,8Z,11Z,14Z)/18:2(9Z,12Z)/20:4(5Z,8Z,11Z,14Z)/22:5(7Z,10Z,13Z,16Z,19Z)) (SMP0079879); Cardiolipin Biosynthesis CL(20:4(5Z,8Z,11Z,14Z)/18:2(9Z,12Z)/20:4(5Z,8Z,11Z,14Z)/22:6(4Z,7Z,10Z,13Z,16Z,19Z)) (SMP0079880); Cardiolipin Biosynthesis CL(20:4(5Z,8Z,11Z,14Z)/18:2(9Z,12Z)/22:5(4Z,7Z,10Z,13Z,16Z)/18:2(9Z,12Z)) (SMP0079881); Cardiolipin Biosynthesis CL(20:4(5Z,8Z,11Z,14Z)/18:2(9Z,12Z)/22:5(4Z,7Z,10Z,13Z,16Z)/20:4(5Z,8Z,11Z,14Z)) (SMP0079882); Cardiolipin Biosynthesis CL(20:4(5Z,8Z,11Z,14Z)/18:2(9Z,12Z)/22:5(4Z,7Z,10Z,13Z,16Z)/22:5(4Z,7Z,10Z,13Z,16Z)) (SMP0079883); Cardiolipin Biosynthesis CL(20:4(5Z,8Z,11Z,14Z)/18:2(9Z,12Z)/22:5(4Z,7Z,10Z,13Z,16Z)/22:5(7Z,10Z,13Z,16Z,19Z)) (SMP0079884); Cardiolipin Biosynthesis CL(20:4(5Z,8Z,11Z,14Z)/18:2(9Z,12Z)/22:5(7Z,10Z,13Z,16Z,19Z)/18:2(9Z,12Z)) (SMP0079885); Cardiolipin Biosynthesis CL(20:4(5Z,8Z,11Z,14Z)/18:2(9Z,12Z)/22:5(7Z,10Z,13Z,16Z,19Z)/20:4(5Z,8Z,11Z,14Z)) (SMP0079886); Cardiolipin Biosynthesis CL(20:4(5Z,8Z,11Z,14Z)/18:2(9Z,12Z)/22:5(7Z,10Z,13Z,16Z,19Z)/22:5(4Z,7Z,10Z,13Z,16Z)) (SMP0079887); Cardiolipin Biosynthesis CL(20:4(5Z,8Z,11Z,14Z)/18:2(9Z,12Z)/22:5(7Z,10Z,13Z,16Z,19Z)/22:5(7Z,10Z,13Z,16Z,19Z)) (SMP0079888); Cardiolipin Biosynthesis CL(20:4(5Z,8Z,11Z,14Z)/18:2(9Z,12Z)/22:6(4Z,7Z,10Z,13Z,16Z,19Z)/18:2(9Z,12Z)) (SMP0079889); Cardiolipin Biosynthesis CL(20:4(5Z,8Z,11Z,14Z)/18:2(9Z,12Z)/22:6(4Z,7Z,10Z,13Z,16Z,19Z)/20:4(5Z,8Z,11Z,14Z)) (SMP0079890); Cardiolipin Biosynthesis CL(20:4(5Z,8Z,11Z,14Z)/18:2(9Z,12Z)/22:6(4Z,7Z,10Z,13Z,16Z,19Z)/22:6(4Z,7Z,10Z,13Z,16Z,19Z)) (SMP0079891); Cardiolipin Biosynthesis CL(20:4(5Z,8Z,11Z,14Z)/20:1(11Z)/18:2(9Z,12Z)/18:2(9Z,12Z)) (SMP0079892); Cardiolipin Biosynthesis CL(20:4(5Z,8Z,11Z,14Z)/20:2(11Z,14Z)/18:2(9Z,12Z)/18:2(9Z,12Z)) (SMP0079893); Cardiolipin Biosynthesis CL(20:4(5Z,8Z,11Z,14Z)/20:3(5Z,8Z,11Z)/18:2(9Z,12Z)/16:1(9Z)) (SMP0079894); Cardiolipin Biosynthesis CL(20:4(5Z,8Z,11Z,14Z)/20:3(5Z,8Z,11Z)/18:2(9Z,12Z)/18:2(9Z,12Z)) (SMP0079895); Cardiolipin Biosynthesis CL(20:4(5Z,8Z,11Z,14Z)/20:3(8Z,11Z,14Z)/18:2(9Z,12Z)/16:1(9Z)) (SMP0079896); Cardiolipin Biosynthesis CL(20:4(5Z,8Z,11Z,14Z)/20:3(8Z,11Z,14Z)/18:2(9Z,12Z)/18:2(9Z,12Z)) (SMP0079897); Cardiolipin Biosynthesis CL(20:4(5Z,8Z,11Z,14Z)/20:4(5Z,8Z,11Z,14Z)/18:1(11Z)/18:1(11Z)) (SMP0079898); Cardiolipin Biosynthesis CL(20:4(5Z,8Z,11Z,14Z)/20:4(5Z,8Z,11Z,14Z)/18:1(9Z)/18:1(9Z)) (SMP0079899); Cardiolipin Biosynthesis CL(20:4(5Z,8Z,11Z,14Z)/20:4(5Z,8Z,11Z,14Z)/18:2(9Z,12Z)/16:0) (SMP0079900); Cardiolipin Biosynthesis CL(20:4(5Z,8Z,11Z,14Z)/20:4(5Z,8Z,11Z,14Z)/20:4(5Z,8Z,11Z,14Z)/20:4(5Z,8Z,11Z,14Z)) (SMP0079901); Cardiolipin Biosynthesis CL(20:4(5Z,8Z,11Z,14Z)/20:4(5Z,8Z,11Z,14Z)/20:4(5Z,8Z,11Z,14Z)/22:5(4Z,7Z,10Z,13Z,16Z)) (SMP0079902); Cardiolipin Biosynthesis CL(20:4(5Z,8Z,11Z,14Z)/20:4(5Z,8Z,11Z,14Z)/20:4(5Z,8Z,11Z,14Z)/22:5(7Z,10Z,13Z,16Z,19Z)) (SMP0079903); Cardiolipin Biosynthesis CL(20:4(5Z,8Z,11Z,14Z)/20:4(5Z,8Z,11Z,14Z)/20:4(5Z,8Z,11Z,14Z)/22:6(4Z,7Z,10Z,13Z,16Z,19Z)) (SMP0079904); Cardiolipin Biosynthesis CL(20:4(5Z,8Z,11Z,14Z)/20:4(5Z,8Z,11Z,14Z)/22:5(4Z,7Z,10Z,13Z,16Z)/16:0) (SMP0079905); Cardiolipin Biosynthesis CL(20:4(5Z,8Z,11Z,14Z)/20:4(5Z,8Z,11Z,14Z)/22:5(4Z,7Z,10Z,13Z,16Z)/16:1(9Z)) (SMP0079906); Cardiolipin Biosynthesis CL(20:4(5Z,8Z,11Z,14Z)/20:4(5Z,8Z,11Z,14Z)/22:5(4Z,7Z,10Z,13Z,16Z)/18:0) (SMP0079907); Cardiolipin Biosynthesis CL(20:4(5Z,8Z,11Z,14Z)/20:4(5Z,8Z,11Z,14Z)/22:5(4Z,7Z,10Z,13Z,16Z)/18:1(11Z)) (SMP0079908); Cardiolipin Biosynthesis CL(20:4(5Z,8Z,11Z,14Z)/20:4(5Z,8Z,11Z,14Z)/22:5(4Z,7Z,10Z,13Z,16Z)/18:1(9Z)) (SMP0079909); Cardiolipin Biosynthesis CL(20:4(5Z,8Z,11Z,14Z)/20:4(5Z,8Z,11Z,14Z)/22:5(4Z,7Z,10Z,13Z,16Z)/18:2(9Z,12Z)) (SMP0079910); Cardiolipin Biosynthesis CL(20:4(5Z,8Z,11Z,14Z)/20:4(5Z,8Z,11Z,14Z)/22:5(4Z,7Z,10Z,13Z,16Z)/20:4(5Z,8Z,11Z,14Z)) (SMP0079911); Cardiolipin Biosynthesis CL(20:4(5Z,8Z,11Z,14Z)/20:4(5Z,8Z,11Z,14Z)/22:5(4Z,7Z,10Z,13Z,16Z)/22:5(4Z,7Z,10Z,13Z,16Z)) (SMP0079912); Cardiolipin Biosynthesis CL(20:4(5Z,8Z,11Z,14Z)/20:4(5Z,8Z,11Z,14Z)/22:5(4Z,7Z,10Z,13Z,16Z)/22:5(7Z,10Z,13Z,16Z,19Z)) (SMP0079913); Cardiolipin Biosynthesis CL(20:4(5Z,8Z,11Z,14Z)/20:4(5Z,8Z,11Z,14Z)/22:5(4Z,7Z,10Z,13Z,16Z)/22:6(4Z,7Z,10Z,13Z,16Z,19Z)) (SMP0079914); Cardiolipin Biosynthesis CL(20:4(5Z,8Z,11Z,14Z)/20:4(5Z,8Z,11Z,14Z)/22:5(7Z,10Z,13Z,16Z,19Z)/16:0) (SMP0079915); Cardiolipin Biosynthesis CL(20:4(5Z,8Z,11Z,14Z)/20:4(5Z,8Z,11Z,14Z)/22:5(7Z,10Z,13Z,16Z,19Z)/16:1(9Z)) (SMP0079916); Cardiolipin Biosynthesis CL(20:4(5Z,8Z,11Z,14Z)/20:4(5Z,8Z,11Z,14Z)/22:5(7Z,10Z,13Z,16Z,19Z)/18:0) (SMP0079917); Cardiolipin Biosynthesis CL(20:4(5Z,8Z,11Z,14Z)/20:4(5Z,8Z,11Z,14Z)/22:5(7Z,10Z,13Z,16Z,19Z)/18:1(11Z)) (SMP0079918); Cardiolipin Biosynthesis CL(20:4(5Z,8Z,11Z,14Z)/20:4(5Z,8Z,11Z,14Z)/22:5(7Z,10Z,13Z,16Z,19Z)/18:1(9Z)) (SMP0079919); Cardiolipin Biosynthesis CL(20:4(5Z,8Z,11Z,14Z)/20:4(5Z,8Z,11Z,14Z)/22:5(7Z,10Z,13Z,16Z,19Z)/18:2(9Z,12Z)) (SMP0079920); Cardiolipin Biosynthesis CL(20:4(5Z,8Z,11Z,14Z)/20:4(5Z,8Z,11Z,14Z)/22:5(7Z,10Z,13Z,16Z,19Z)/20:4(5Z,8Z,11Z,14Z)) (SMP0079921); Cardiolipin Biosynthesis CL(20:4(5Z,8Z,11Z,14Z)/20:4(5Z,8Z,11Z,14Z)/22:5(7Z,10Z,13Z,16Z,19Z)/22:5(4Z,7Z,10Z,13Z,16Z)) (SMP0079922); Cardiolipin Biosynthesis CL(20:4(5Z,8Z,11Z,14Z)/20:4(5Z,8Z,11Z,14Z)/22:5(7Z,10Z,13Z,16Z,19Z)/22:5(7Z,10Z,13Z,16Z,19Z)) (SMP0079923); Cardiolipin Biosynthesis CL(20:4(5Z,8Z,11Z,14Z)/20:4(5Z,8Z,11Z,14Z)/22:5(7Z,10Z,13Z,16Z,19Z)/22:6(4Z,7Z,10Z,13Z,16Z,19Z)) (SMP0079924); Cardiolipin Biosynthesis CL(20:4(5Z,8Z,11Z,14Z)/20:4(5Z,8Z,11Z,14Z)/22:6(4Z,7Z,10Z,13Z,16Z,19Z)/16:0) (SMP0079925); Cardiolipin Biosynthesis CL(20:4(5Z,8Z,11Z,14Z)/20:4(5Z,8Z,11Z,14Z)/22:6(4Z,7Z,10Z,13Z,16Z,19Z)/16:1(9Z)) (SMP0079926); Cardiolipin Biosynthesis CL(20:4(5Z,8Z,11Z,14Z)/20:4(5Z,8Z,11Z,14Z)/22:6(4Z,7Z,10Z,13Z,16Z,19Z)/18:0) (SMP0079927); Cardiolipin Biosynthesis CL(20:4(5Z,8Z,11Z,14Z)/20:4(5Z,8Z,11Z,14Z)/22:6(4Z,7Z,10Z,13Z,16Z,19Z)/18:1(11Z)) (SMP0079928); Cardiolipin Biosynthesis CL(20:4(5Z,8Z,11Z,14Z)/20:4(5Z,8Z,11Z,14Z)/22:6(4Z,7Z,10Z,13Z,16Z,19Z)/18:1(9Z)) (SMP0079929); Cardiolipin Biosynthesis CL(20:4(5Z,8Z,11Z,14Z)/20:4(5Z,8Z,11Z,14Z)/22:6(4Z,7Z,10Z,13Z,16Z,19Z)/18:2(9Z,12Z)) (SMP0079930); Cardiolipin Biosynthesis CL(20:4(5Z,8Z,11Z,14Z)/20:4(5Z,8Z,11Z,14Z)/22:6(4Z,7Z,10Z,13Z,16Z,19Z)/20:4(5Z,8Z,11Z,14Z)) (SMP0079931); Cardiolipin Biosynthesis CL(20:4(5Z,8Z,11Z,14Z)/20:4(5Z,8Z,11Z,14Z)/22:6(4Z,7Z,10Z,13Z,16Z,19Z)/22:5(4Z,7Z,10Z,13Z,16Z)) (SMP0079932); Cardiolipin Biosynthesis CL(20:4(5Z,8Z,11Z,14Z)/20:4(5Z,8Z,11Z,14Z)/22:6(4Z,7Z,10Z,13Z,16Z,19Z)/22:5(7Z,10Z,13Z,16Z,19Z)) (SMP0079933); Cardiolipin Biosynthesis CL(20:4(5Z,8Z,11Z,14Z)/20:4(5Z,8Z,11Z,14Z)/22:6(4Z,7Z,10Z,13Z,16Z,19Z)/22:6(4Z,7Z,10Z,13Z,16Z,19Z)) (SMP0079934); Cardiolipin Biosynthesis CL(20:4(5Z,8Z,11Z,14Z)/20:4(8Z,11Z,14Z,17Z)/18:2(9Z,12Z)/16:0) (SMP0079935); Cardiolipin Biosynthesis CL(20:4(5Z,8Z,11Z,14Z)/22:5(4Z,7Z,10Z,13Z,16Z)/20:4(5Z,8Z,11Z,14Z)/22:5(4Z,7Z,10Z,13Z,16Z)) (SMP0079936); Cardiolipin Biosynthesis CL(20:4(5Z,8Z,11Z,14Z)/22:5(4Z,7Z,10Z,13Z,16Z)/20:4(5Z,8Z,11Z,14Z)/22:5(7Z,10Z,13Z,16Z,19Z)) (SMP0079937); Cardiolipin Biosynthesis CL(20:4(5Z,8Z,11Z,14Z)/22:5(4Z,7Z,10Z,13Z,16Z)/20:4(5Z,8Z,11Z,14Z)/22:6(4Z,7Z,10Z,13Z,16Z,19Z)) (SMP0079938); Cardiolipin Biosynthesis CL(20:4(5Z,8Z,11Z,14Z)/22:5(4Z,7Z,10Z,13Z,16Z)/22:5(4Z,7Z,10Z,13Z,16Z)/16:0) (SMP0079939); Cardiolipin Biosynthesis CL(20:4(5Z,8Z,11Z,14Z)/22:5(4Z,7Z,10Z,13Z,16Z)/22:5(4Z,7Z,10Z,13Z,16Z)/16:1(9Z)) (SMP0079940); Cardiolipin Biosynthesis CL(20:4(5Z,8Z,11Z,14Z)/22:5(4Z,7Z,10Z,13Z,16Z)/22:5(4Z,7Z,10Z,13Z,16Z)/18:0) (SMP0079941); Cardiolipin Biosynthesis CL(20:4(5Z,8Z,11Z,14Z)/22:5(4Z,7Z,10Z,13Z,16Z)/22:5(4Z,7Z,10Z,13Z,16Z)/18:1(11Z)) (SMP0079942); Cardiolipin Biosynthesis CL(20:4(5Z,8Z,11Z,14Z)/22:5(4Z,7Z,10Z,13Z,16Z)/22:5(4Z,7Z,10Z,13Z,16Z)/18:1(9Z)) (SMP0079943); Cardiolipin Biosynthesis CL(20:4(5Z,8Z,11Z,14Z)/22:5(4Z,7Z,10Z,13Z,16Z)/22:5(4Z,7Z,10Z,13Z,16Z)/18:2(9Z,12Z)) (SMP0079944); Cardiolipin Biosynthesis CL(20:4(5Z,8Z,11Z,14Z)/22:5(4Z,7Z,10Z,13Z,16Z)/22:5(4Z,7Z,10Z,13Z,16Z)/20:4(5Z,8Z,11Z,14Z)) (SMP0079945); Cardiolipin Biosynthesis CL(20:4(5Z,8Z,11Z,14Z)/22:5(4Z,7Z,10Z,13Z,16Z)/22:5(4Z,7Z,10Z,13Z,16Z)/22:5(4Z,7Z,10Z,13Z,16Z)) (SMP0079946); Cardiolipin Biosynthesis CL(20:4(5Z,8Z,11Z,14Z)/22:5(4Z,7Z,10Z,13Z,16Z)/22:5(4Z,7Z,10Z,13Z,16Z)/22:5(7Z,10Z,13Z,16Z,19Z)) (SMP0079947); Cardiolipin Biosynthesis CL(20:4(5Z,8Z,11Z,14Z)/22:5(4Z,7Z,10Z,13Z,16Z)/22:5(4Z,7Z,10Z,13Z,16Z)/22:6(4Z,7Z,10Z,13Z,16Z,19Z)) (SMP0079948); Cardiolipin Biosynthesis CL(20:4(5Z,8Z,11Z,14Z)/22:5(4Z,7Z,10Z,13Z,16Z)/22:5(7Z,10Z,13Z,16Z,19Z)/16:0) (SMP0079949); Cardiolipin Biosynthesis CL(20:4(5Z,8Z,11Z,14Z)/22:5(4Z,7Z,10Z,13Z,16Z)/22:5(7Z,10Z,13Z,16Z,19Z)/16:1(9Z)) (SMP0079950); Cardiolipin Biosynthesis CL(20:4(5Z,8Z,11Z,14Z)/22:5(4Z,7Z,10Z,13Z,16Z)/22:5(7Z,10Z,13Z,16Z,19Z)/18:0) (SMP0079951); Cardiolipin Biosynthesis CL(20:4(5Z,8Z,11Z,14Z)/22:5(4Z,7Z,10Z,13Z,16Z)/22:5(7Z,10Z,13Z,16Z,19Z)/18:1(11Z)) (SMP0079952); Cardiolipin Biosynthesis CL(20:4(5Z,8Z,11Z,14Z)/22:5(4Z,7Z,10Z,13Z,16Z)/22:5(7Z,10Z,13Z,16Z,19Z)/18:1(9Z)) (SMP0079953); Cardiolipin Biosynthesis CL(20:4(5Z,8Z,11Z,14Z)/22:5(4Z,7Z,10Z,13Z,16Z)/22:5(7Z,10Z,13Z,16Z,19Z)/18:2(9Z,12Z)) (SMP0079954); Cardiolipin Biosynthesis CL(20:4(5Z,8Z,11Z,14Z)/22:5(4Z,7Z,10Z,13Z,16Z)/22:5(7Z,10Z,13Z,16Z,19Z)/20:4(5Z,8Z,11Z,14Z)) (SMP0079955); Cardiolipin Biosynthesis CL(20:4(5Z,8Z,11Z,14Z)/22:5(4Z,7Z,10Z,13Z,16Z)/22:5(7Z,10Z,13Z,16Z,19Z)/22:5(4Z,7Z,10Z,13Z,16Z)) (SMP0079956); Cardiolipin Biosynthesis CL(20:4(5Z,8Z,11Z,14Z)/22:5(4Z,7Z,10Z,13Z,16Z)/22:5(7Z,10Z,13Z,16Z,19Z)/22:5(7Z,10Z,13Z,16Z,19Z)) (SMP0079957); Cardiolipin Biosynthesis CL(20:4(5Z,8Z,11Z,14Z)/22:5(4Z,7Z,10Z,13Z,16Z)/22:5(7Z,10Z,13Z,16Z,19Z)/22:6(4Z,7Z,10Z,13Z,16Z,19Z)) (SMP0079958); Cardiolipin Biosynthesis CL(20:4(5Z,8Z,11Z,14Z)/22:5(4Z,7Z,10Z,13Z,16Z)/22:6(4Z,7Z,10Z,13Z,16Z,19Z)/20:4(5Z,8Z,11Z,14Z)) (SMP0079959); Cardiolipin Biosynthesis CL(20:4(5Z,8Z,11Z,14Z)/22:5(4Z,7Z,10Z,13Z,16Z)/22:6(4Z,7Z,10Z,13Z,16Z,19Z)/22:5(4Z,7Z,10Z,13Z,16Z)) (SMP0079960); Cardiolipin Biosynthesis CL(20:4(5Z,8Z,11Z,14Z)/22:5(4Z,7Z,10Z,13Z,16Z)/22:6(4Z,7Z,10Z,13Z,16Z,19Z)/22:5(7Z,10Z,13Z,16Z,19Z)) (SMP0079961); Cardiolipin Biosynthesis CL(20:4(5Z,8Z,11Z,14Z)/22:5(4Z,7Z,10Z,13Z,16Z)/22:6(4Z,7Z,10Z,13Z,16Z,19Z)/22:6(4Z,7Z,10Z,13Z,16Z,19Z)) (SMP0079962); Cardiolipin Biosynthesis CL(20:4(5Z,8Z,11Z,14Z)/22:5(7Z,10Z,13Z,16Z,19Z)/20:4(5Z,8Z,11Z,14Z)/22:5(7Z,10Z,13Z,16Z,19Z)) (SMP0079963); Cardiolipin Biosynthesis CL(20:4(5Z,8Z,11Z,14Z)/22:5(7Z,10Z,13Z,16Z,19Z)/20:4(5Z,8Z,11Z,14Z)/22:6(4Z,7Z,10Z,13Z,16Z,19Z)) (SMP0079964); Cardiolipin Biosynthesis CL(20:4(5Z,8Z,11Z,14Z)/22:5(7Z,10Z,13Z,16Z,19Z)/22:5(4Z,7Z,10Z,13Z,16Z)/16:0) (SMP0079965); Cardiolipin Biosynthesis CL(20:4(5Z,8Z,11Z,14Z)/22:5(7Z,10Z,13Z,16Z,19Z)/22:5(4Z,7Z,10Z,13Z,16Z)/16:1(9Z)) (SMP0079966); Cardiolipin Biosynthesis CL(20:4(5Z,8Z,11Z,14Z)/22:5(7Z,10Z,13Z,16Z,19Z)/22:5(4Z,7Z,10Z,13Z,16Z)/18:0) (SMP0079967); Cardiolipin Biosynthesis CL(20:4(5Z,8Z,11Z,14Z)/22:5(7Z,10Z,13Z,16Z,19Z)/22:5(4Z,7Z,10Z,13Z,16Z)/18:1(11Z)) (SMP0079968); Cardiolipin Biosynthesis CL(20:4(5Z,8Z,11Z,14Z)/22:5(7Z,10Z,13Z,16Z,19Z)/22:5(4Z,7Z,10Z,13Z,16Z)/18:1(9Z)) (SMP0079969); Cardiolipin Biosynthesis CL(20:4(5Z,8Z,11Z,14Z)/22:5(7Z,10Z,13Z,16Z,19Z)/22:5(4Z,7Z,10Z,13Z,16Z)/18:2(9Z,12Z)) (SMP0079970); Cardiolipin Biosynthesis CL(20:4(5Z,8Z,11Z,14Z)/22:5(7Z,10Z,13Z,16Z,19Z)/22:5(4Z,7Z,10Z,13Z,16Z)/20:4(5Z,8Z,11Z,14Z)) (SMP0079971); Cardiolipin Biosynthesis CL(20:4(5Z,8Z,11Z,14Z)/22:5(7Z,10Z,13Z,16Z,19Z)/22:5(4Z,7Z,10Z,13Z,16Z)/22:5(4Z,7Z,10Z,13Z,16Z)) (SMP0079972); Cardiolipin Biosynthesis CL(20:4(5Z,8Z,11Z,14Z)/22:5(7Z,10Z,13Z,16Z,19Z)/22:5(4Z,7Z,10Z,13Z,16Z)/22:5(7Z,10Z,13Z,16Z,19Z)) (SMP0079973); Cardiolipin Biosynthesis CL(20:4(5Z,8Z,11Z,14Z)/22:5(7Z,10Z,13Z,16Z,19Z)/22:5(4Z,7Z,10Z,13Z,16Z)/22:6(4Z,7Z,10Z,13Z,16Z,19Z)) (SMP0079974); Cardiolipin Biosynthesis CL(20:4(5Z,8Z,11Z,14Z)/22:5(7Z,10Z,13Z,16Z,19Z)/22:5(7Z,10Z,13Z,16Z,19Z)/16:0) (SMP0079975); Cardiolipin Biosynthesis CL(20:4(5Z,8Z,11Z,14Z)/22:5(7Z,10Z,13Z,16Z,19Z)/22:5(7Z,10Z,13Z,16Z,19Z)/16:1(9Z)) (SMP0079976); Cardiolipin Biosynthesis CL(20:4(5Z,8Z,11Z,14Z)/22:5(7Z,10Z,13Z,16Z,19Z)/22:5(7Z,10Z,13Z,16Z,19Z)/18:0) (SMP0079977); Cardiolipin Biosynthesis CL(20:4(5Z,8Z,11Z,14Z)/22:5(7Z,10Z,13Z,16Z,19Z)/22:5(7Z,10Z,13Z,16Z,19Z)/18:1(11Z)) (SMP0079978); Cardiolipin Biosynthesis CL(20:4(5Z,8Z,11Z,14Z)/22:5(7Z,10Z,13Z,16Z,19Z)/22:5(7Z,10Z,13Z,16Z,19Z)/18:1(9Z)) (SMP0079979); Cardiolipin Biosynthesis CL(20:4(5Z,8Z,11Z,14Z)/22:5(7Z,10Z,13Z,16Z,19Z)/22:5(7Z,10Z,13Z,16Z,19Z)/18:2(9Z,12Z)) (SMP0079980); Cardiolipin Biosynthesis CL(20:4(5Z,8Z,11Z,14Z)/22:5(7Z,10Z,13Z,16Z,19Z)/22:5(7Z,10Z,13Z,16Z,19Z)/20:4(5Z,8Z,11Z,14Z)) (SMP0079981); Cardiolipin Biosynthesis CL(20:4(5Z,8Z,11Z,14Z)/22:5(7Z,10Z,13Z,16Z,19Z)/22:5(7Z,10Z,13Z,16Z,19Z)/22:5(4Z,7Z,10Z,13Z,16Z)) (SMP0079982); Cardiolipin Biosynthesis CL(20:4(5Z,8Z,11Z,14Z)/22:5(7Z,10Z,13Z,16Z,19Z)/22:5(7Z,10Z,13Z,16Z,19Z)/22:5(7Z,10Z,13Z,16Z,19Z)) (SMP0079983); Cardiolipin Biosynthesis CL(20:4(5Z,8Z,11Z,14Z)/22:5(7Z,10Z,13Z,16Z,19Z)/22:5(7Z,10Z,13Z,16Z,19Z)/22:6(4Z,7Z,10Z,13Z,16Z,19Z)) (SMP0079984); Cardiolipin Biosynthesis CL(20:4(5Z,8Z,11Z,14Z)/22:5(7Z,10Z,13Z,16Z,19Z)/22:6(4Z,7Z,10Z,13Z,16Z,19Z)/20:4(5Z,8Z,11Z,14Z)) (SMP0079985); Cardiolipin Biosynthesis CL(20:4(5Z,8Z,11Z,14Z)/22:5(7Z,10Z,13Z,16Z,19Z)/22:6(4Z,7Z,10Z,13Z,16Z,19Z)/22:5(4Z,7Z,10Z,13Z,16Z)) (SMP0079986); Cardiolipin Biosynthesis CL(20:4(5Z,8Z,11Z,14Z)/22:5(7Z,10Z,13Z,16Z,19Z)/22:6(4Z,7Z,10Z,13Z,16Z,19Z)/22:5(7Z,10Z,13Z,16Z,19Z)) (SMP0079987); Cardiolipin Biosynthesis CL(20:4(5Z,8Z,11Z,14Z)/22:5(7Z,10Z,13Z,16Z,19Z)/22:6(4Z,7Z,10Z,13Z,16Z,19Z)/22:6(4Z,7Z,10Z,13Z,16Z,19Z)) (SMP0079988); Cardiolipin Biosynthesis CL(20:4(5Z,8Z,11Z,14Z)/22:6(4Z,7Z,10Z,13Z,16Z,19Z)/20:4(5Z,8Z,11Z,14Z)/22:6(4Z,7Z,10Z,13Z,16Z,19Z)) (SMP0079989); Cardiolipin Biosynthesis CL(20:4(5Z,8Z,11Z,14Z)/22:6(4Z,7Z,10Z,13Z,16Z,19Z)/22:5(4Z,7Z,10Z,13Z,16Z)/20:4(5Z,8Z,11Z,14Z)) (SMP0079990); Cardiolipin Biosynthesis CL(20:4(5Z,8Z,11Z,14Z)/22:6(4Z,7Z,10Z,13Z,16Z,19Z)/22:5(4Z,7Z,10Z,13Z,16Z)/22:5(4Z,7Z,10Z,13Z,16Z)) (SMP0079991); Cardiolipin Biosynthesis CL(20:4(5Z,8Z,11Z,14Z)/22:6(4Z,7Z,10Z,13Z,16Z,19Z)/22:5(4Z,7Z,10Z,13Z,16Z)/22:5(7Z,10Z,13Z,16Z,19Z)) (SMP0079992); Cardiolipin Biosynthesis CL(20:4(5Z,8Z,11Z,14Z)/22:6(4Z,7Z,10Z,13Z,16Z,19Z)/22:5(4Z,7Z,10Z,13Z,16Z)/22:6(4Z,7Z,10Z,13Z,16Z,19Z)) (SMP0079993); Cardiolipin Biosynthesis CL(20:4(5Z,8Z,11Z,14Z)/22:6(4Z,7Z,10Z,13Z,16Z,19Z)/22:5(7Z,10Z,13Z,16Z,19Z)/20:4(5Z,8Z,11Z,14Z)) (SMP0079994); Cardiolipin Biosynthesis CL(20:4(5Z,8Z,11Z,14Z)/22:6(4Z,7Z,10Z,13Z,16Z,19Z)/22:5(7Z,10Z,13Z,16Z,19Z)/22:5(4Z,7Z,10Z,13Z,16Z)) (SMP0079995); Cardiolipin Biosynthesis CL(20:4(5Z,8Z,11Z,14Z)/22:6(4Z,7Z,10Z,13Z,16Z,19Z)/22:5(7Z,10Z,13Z,16Z,19Z)/22:5(7Z,10Z,13Z,16Z,19Z)) (SMP0079996); Cardiolipin Biosynthesis CL(20:4(5Z,8Z,11Z,14Z)/22:6(4Z,7Z,10Z,13Z,16Z,19Z)/22:5(7Z,10Z,13Z,16Z,19Z)/22:6(4Z,7Z,10Z,13Z,16Z,19Z)) (SMP0079997); Cardiolipin Biosynthesis CL(20:4(5Z,8Z,11Z,14Z)/22:6(4Z,7Z,10Z,13Z,16Z,19Z)/22:6(4Z,7Z,10Z,13Z,16Z,19Z)/16:0) (SMP0079998); Cardiolipin Biosynthesis CL(20:4(5Z,8Z,11Z,14Z)/22:6(4Z,7Z,10Z,13Z,16Z,19Z)/22:6(4Z,7Z,10Z,13Z,16Z,19Z)/16:1(9Z)) (SMP0079999); Cardiolipin Biosynthesis CL(20:4(5Z,8Z,11Z,14Z)/22:6(4Z,7Z,10Z,13Z,16Z,19Z)/22:6(4Z,7Z,10Z,13Z,16Z,19Z)/18:0) (SMP0080000); Cardiolipin Biosynthesis CL(20:4(5Z,8Z,11Z,14Z)/22:6(4Z,7Z,10Z,13Z,16Z,19Z)/22:6(4Z,7Z,10Z,13Z,16Z,19Z)/18:1(11Z)) (SMP0080001); Cardiolipin Biosynthesis CL(20:4(5Z,8Z,11Z,14Z)/22:6(4Z,7Z,10Z,13Z,16Z,19Z)/22:6(4Z,7Z,10Z,13Z,16Z,19Z)/18:1(9Z)) (SMP0080002); Cardiolipin Biosynthesis CL(20:4(5Z,8Z,11Z,14Z)/22:6(4Z,7Z,10Z,13Z,16Z,19Z)/22:6(4Z,7Z,10Z,13Z,16Z,19Z)/18:2(9Z,12Z)) (SMP0080003); Cardiolipin Biosynthesis CL(20:4(5Z,8Z,11Z,14Z)/22:6(4Z,7Z,10Z,13Z,16Z,19Z)/22:6(4Z,7Z,10Z,13Z,16Z,19Z)/20:4(5Z,8Z,11Z,14Z)) (SMP0080004); Cardiolipin Biosynthesis CL(20:4(5Z,8Z,11Z,14Z)/22:6(4Z,7Z,10Z,13Z,16Z,19Z)/22:6(4Z,7Z,10Z,13Z,16Z,19Z)/22:5(4Z,7Z,10Z,13Z,16Z)) (SMP0080005); Cardiolipin Biosynthesis CL(20:4(5Z,8Z,11Z,14Z)/22:6(4Z,7Z,10Z,13Z,16Z,19Z)/22:6(4Z,7Z,10Z,13Z,16Z,19Z)/22:5(7Z,10Z,13Z,16Z,19Z)) (SMP0080006); Cardiolipin Biosynthesis CL(20:4(5Z,8Z,11Z,14Z)/22:6(4Z,7Z,10Z,13Z,16Z,19Z)/22:6(4Z,7Z,10Z,13Z,16Z,19Z)/22:6(4Z,7Z,10Z,13Z,16Z,19Z)) (SMP0080007); Cardiolipin Biosynthesis CL(20:4(8Z,11Z,14Z,17Z)/18:2(9Z,12Z)/18:2(9Z,12Z)/18:2(9Z,12Z)) (SMP0080008); Cardiolipin Biosynthesis CL(20:4(8Z,11Z,14Z,17Z)/20:1(11Z)/18:2(9Z,12Z)/18:2(9Z,12Z)) (SMP0080009); Cardiolipin Biosynthesis CL(20:4(8Z,11Z,14Z,17Z)/20:2(11Z,14Z)/18:2(9Z,12Z)/18:2(9Z,12Z)) (SMP0080010); Cardiolipin Biosynthesis CL(20:4(8Z,11Z,14Z,17Z)/20:3(5Z,8Z,11Z)/18:2(9Z,12Z)/16:1(9Z)) (SMP0080011); Cardiolipin Biosynthesis CL(20:4(8Z,11Z,14Z,17Z)/20:3(5Z,8Z,11Z)/18:2(9Z,12Z)/18:2(9Z,12Z)) (SMP0080012); Cardiolipin Biosynthesis CL(20:4(8Z,11Z,14Z,17Z)/20:3(8Z,11Z,14Z)/18:2(9Z,12Z)/16:1(9Z)) (SMP0080013); Cardiolipin Biosynthesis CL(20:4(8Z,11Z,14Z,17Z)/20:3(8Z,11Z,14Z)/18:2(9Z,12Z)/18:2(9Z,12Z)) (SMP0080014); Cardiolipin Biosynthesis CL(20:4(8Z,11Z,14Z,17Z)/20:4(5Z,8Z,11Z,14Z)/18:2(9Z,12Z)/16:0) (SMP0080015); Cardiolipin Biosynthesis CL(20:4(8Z,11Z,14Z,17Z)/20:4(8Z,11Z,14Z,17Z)/18:1(11Z)/18:1(11Z)) (SMP0080016); Cardiolipin Biosynthesis CL(20:4(8Z,11Z,14Z,17Z)/20:4(8Z,11Z,14Z,17Z)/18:1(9Z)/18:1(9Z)) (SMP0080017); Cardiolipin Biosynthesis CL(20:4(8Z,11Z,14Z,17Z)/20:4(8Z,11Z,14Z,17Z)/18:2(9Z,12Z)/16:0) (SMP0080018); Cardiolipin Biosynthesis CL(22:5(4Z,7Z,10Z,13Z,16Z)/16:0/22:5(4Z,7Z,10Z,13Z,16Z)/16:0) (SMP0080019); Cardiolipin Biosynthesis CL(22:5(4Z,7Z,10Z,13Z,16Z)/16:0/22:5(4Z,7Z,10Z,13Z,16Z)/16:1(9Z)) (SMP0080020); Cardiolipin Biosynthesis CL(22:5(4Z,7Z,10Z,13Z,16Z)/16:0/22:5(4Z,7Z,10Z,13Z,16Z)/18:0) (SMP0080021); Cardiolipin Biosynthesis CL(22:5(4Z,7Z,10Z,13Z,16Z)/16:0/22:5(4Z,7Z,10Z,13Z,16Z)/18:1(11Z)) (SMP0080022); Cardiolipin Biosynthesis CL(22:5(4Z,7Z,10Z,13Z,16Z)/16:0/22:5(4Z,7Z,10Z,13Z,16Z)/18:1(9Z)) (SMP0080023); Cardiolipin Biosynthesis CL(22:5(4Z,7Z,10Z,13Z,16Z)/16:0/22:5(4Z,7Z,10Z,13Z,16Z)/18:2(9Z,12Z)) (SMP0080024); Cardiolipin Biosynthesis CL(22:5(4Z,7Z,10Z,13Z,16Z)/16:0/22:5(4Z,7Z,10Z,13Z,16Z)/20:4(5Z,8Z,11Z,14Z)) (SMP0080025); Cardiolipin Biosynthesis CL(22:5(4Z,7Z,10Z,13Z,16Z)/16:0/22:5(4Z,7Z,10Z,13Z,16Z)/22:5(4Z,7Z,10Z,13Z,16Z)) (SMP0080026); Cardiolipin Biosynthesis CL(22:5(4Z,7Z,10Z,13Z,16Z)/16:0/22:5(4Z,7Z,10Z,13Z,16Z)/22:5(7Z,10Z,13Z,16Z,19Z)) (SMP0080027); Cardiolipin Biosynthesis CL(22:5(4Z,7Z,10Z,13Z,16Z)/16:0/22:5(4Z,7Z,10Z,13Z,16Z)/22:6(4Z,7Z,10Z,13Z,16Z,19Z)) (SMP0080028); Cardiolipin Biosynthesis CL(22:5(4Z,7Z,10Z,13Z,16Z)/16:0/22:5(7Z,10Z,13Z,16Z,19Z)/16:0) (SMP0080029); Cardiolipin Biosynthesis CL(22:5(4Z,7Z,10Z,13Z,16Z)/16:0/22:5(7Z,10Z,13Z,16Z,19Z)/16:1(9Z)) (SMP0080030); Cardiolipin Biosynthesis CL(22:5(4Z,7Z,10Z,13Z,16Z)/16:0/22:5(7Z,10Z,13Z,16Z,19Z)/18:0) (SMP0080031)

Protein: Phosphatidate cytidylyltransferase 2 (gene CDS2, UniProt A0JNC1, BMDBP00079) (part 13 of 16)